A compound

[Properties]
* Formula: C16H18N2O5S
* Exact mass: 350.0936
* Mol weight: 350.39

Name of this compound: Penicillin V
KEGG compound C08126

[Comment]
* Same as: D05411

[Cross-references]
* CAS: 87-08-1
* PubChem: 10326
* PDB-CCD: PNV[PDBj]
* NIKKAJI: J9.743H
